Candidate Homo sapiens genes, from OCR of the figure and alias matching: CA4, H1-5, CSH1

Caption: Putative metabolic pathway for the production of derivatives of nitrogen-containing azaphilone red pigments in the marine-derived Talaromyces sp. 30570 strain, based on the previously reported models for Monascus-like azaphilone pigments biosynthesis in other Monascus and Talaromyces/Penicillium species according to Chen et al. [,] and reviewed by Liu et al. []. Names of the enzymes are specified with reference to those identified in M. ruber M7 [,]. The non-reducing polyketide synthase MrPigA gene cluster encodes for a starter unit acyl carrier protein transacylase (SAT), a ketoacyl synthase (KS), an acyltransferase (AT), a product template (PT), two acyl carrier proteins (ACP), a C-methyltransferase (MT) and a reductive release domain (R). MrPigC: C-11-Ketoreductase; MrPigD: 4-O-Acyltransferase; MrPigM: O-Acyltransferase; MrPigN: FAD-dependent monooxygenase; MrPigE: NAD(P)H-dependent oxidoreductase; MrPigF: FAD-dependent oxidoreductase; MrPigO: Deacetylase. This figure was adapted from Chen et al. [] and Liu et al. [] with some modifications.
Paper: Alternative Extraction and Characterization of Nitrogen-Containing Azaphilone Red Pigments and Ergosterol Derivatives from the Marine-Derived Fungal Talaromyces sp. 30570 Strain with Industrial Relevance. Juliana Lebeau, et al. Microorganisms. 2020 Dec;8(12):1920. PMC7761761, F8
Pathway figure: Putative metabolic pathway for the production of derivatives of nitrogen-containing azaphilone red pigments in the marine-derived Talaromyces sp
